calciol (Homo sapiens): relations recorded in Recon X
The pairs below are inferred automatically from reactions and complexes. Any citations are for those, not for the pair itself.

calciol is produced from previtamin D3 [PMID 8392061].
calciol is used to produce calcidiol [PMID 7690968, 7937829, 12867411, 15465040]; previtamin D3 [PMID 8392061].